An enzyme

[Reaction]
- Eliminative cleavage of the terminal beta-D-mannosyl-(1->4)-beta-D-glucuronosyl linkage of the side-chain of the polysaccharide xanthan, leaving a 4-deoxy-alpha-L-threo-hex-4-enuronosyl group at the terminus of the side-chain

This enzyme is xanthan lyase.
EC 4.2.2.12
Class: Lyases > Carbon-oxygen lyases > Acting on polysaccharides
Systematic name: xanthan lyase

[Orthologs]
- xanthan lyase (xly, K28960)

[History]
- EC 4.2.2.12 created 1990

[References]
- Sutherland IW. Xanthan lyases--novel enzymes found in various bacterial species. J Gen Microbiol 133:3129-34 (1987) PMID:3446747
